alisol F 24-acetate
Rattus norvegicus, Comparative Toxicogenomics Database, MeSH C000611953

Interactions in context:
- [alisol A co-treated with alisol A 24-acetate co-treated with alisol B co-treated with alisol B 23-acetate co-treated with alisol C 23-acetate co-treated with alisol F co-treated with alisol F 24-acetate] results in decreased expression of ARRDC3 mRNA (PMID 33035272)
- [alisol A co-treated with alisol A 24-acetate co-treated with alisol B co-treated with alisol B 23-acetate co-treated with alisol C 23-acetate co-treated with alisol F co-treated with alisol F 24-acetate] results in increased expression of CHAC1 mRNA (PMID 33035272)
- [alisol A co-treated with alisol A 24-acetate co-treated with alisol B co-treated with alisol B 23-acetate co-treated with alisol C 23-acetate co-treated with alisol F co-treated with alisol F 24-acetate] results in decreased expression of CYP4A2 mRNA (PMID 33035272)
- [alisol A co-treated with alisol A 24-acetate co-treated with alisol B co-treated with alisol B 23-acetate co-treated with alisol C 23-acetate co-treated with alisol F co-treated with alisol F 24-acetate] results in increased expression of FABP12 mRNA (PMID 33035272)
- [alisol A co-treated with alisol A 24-acetate co-treated with alisol B co-treated with alisol B 23-acetate co-treated with alisol C 23-acetate co-treated with alisol F co-treated with alisol F 24-acetate] results in increased expression of FAM13A mRNA (PMID 33035272)
- [alisol A co-treated with alisol A 24-acetate co-treated with alisol B co-treated with alisol B 23-acetate co-treated with alisol C 23-acetate co-treated with alisol F co-treated with alisol F 24-acetate] results in decreased expression of GGT1 mRNA (PMID 33035272)
- [alisol A co-treated with alisol A 24-acetate co-treated with alisol B co-treated with alisol B 23-acetate co-treated with alisol C 23-acetate co-treated with alisol F co-treated with alisol F 24-acetate] results in increased expression of GREB1L mRNA (PMID 33035272)
- [alisol A co-treated with alisol A 24-acetate co-treated with alisol B co-treated with alisol B 23-acetate co-treated with alisol C 23-acetate co-treated with alisol F co-treated with alisol F 24-acetate] results in increased expression of HBA-A3 mRNA (PMID 33035272)
- [alisol A co-treated with alisol A 24-acetate co-treated with alisol B co-treated with alisol B 23-acetate co-treated with alisol C 23-acetate co-treated with alisol F co-treated with alisol F 24-acetate] results in increased expression of INSIG1 mRNA (PMID 33035272)
- [alisol A co-treated with alisol A 24-acetate co-treated with alisol B co-treated with alisol B 23-acetate co-treated with alisol C 23-acetate co-treated with alisol F co-treated with alisol F 24-acetate] results in decreased expression of KRT20 mRNA (PMID 33035272)
- [alisol A co-treated with alisol A 24-acetate co-treated with alisol B co-treated with alisol B 23-acetate co-treated with alisol C 23-acetate co-treated with alisol F co-treated with alisol F 24-acetate] results in decreased expression of LOX mRNA (PMID 33035272)
- [alisol A co-treated with alisol A 24-acetate co-treated with alisol B co-treated with alisol B 23-acetate co-treated with alisol C 23-acetate co-treated with alisol F co-treated with alisol F 24-acetate] results in increased expression of MAPK7 mRNA (PMID 33035272)
- [alisol A co-treated with alisol A 24-acetate co-treated with alisol B co-treated with alisol B 23-acetate co-treated with alisol C 23-acetate co-treated with alisol F co-treated with alisol F 24-acetate] results in increased expression of MCPT10 mRNA (PMID 33035272)
- [alisol A co-treated with alisol A 24-acetate co-treated with alisol B co-treated with alisol B 23-acetate co-treated with alisol C 23-acetate co-treated with alisol F co-treated with alisol F 24-acetate] results in increased expression of MPP7 mRNA (PMID 33035272)
- [alisol A co-treated with alisol A 24-acetate co-treated with alisol B co-treated with alisol B 23-acetate co-treated with alisol C 23-acetate co-treated with alisol F co-treated with alisol F 24-acetate] results in decreased expression of MYBL1 mRNA (PMID 33035272)
- [alisol A co-treated with alisol A 24-acetate co-treated with alisol B co-treated with alisol B 23-acetate co-treated with alisol C 23-acetate co-treated with alisol F co-treated with alisol F 24-acetate] results in increased expression of NOCT mRNA (PMID 33035272)
- [alisol A co-treated with alisol A 24-acetate co-treated with alisol B co-treated with alisol B 23-acetate co-treated with alisol C 23-acetate co-treated with alisol F co-treated with alisol F 24-acetate] results in decreased expression of NR1D1 mRNA (PMID 33035272)
- [alisol A co-treated with alisol A 24-acetate co-treated with alisol B co-treated with alisol B 23-acetate co-treated with alisol C 23-acetate co-treated with alisol F co-treated with alisol F 24-acetate] results in decreased expression of S100A9 mRNA (PMID 33035272)
- [alisol A co-treated with alisol A 24-acetate co-treated with alisol B co-treated with alisol B 23-acetate co-treated with alisol C 23-acetate co-treated with alisol F co-treated with alisol F 24-acetate] results in decreased expression of VXN mRNA (PMID 33035272)

Effects on cell and tissue processes:
- [[alisol A co-treated with alisol A 24-acetate co-treated with alisol B co-treated with alisol B 23-acetate co-treated with alisol C 23-acetate co-treated with alisol F co-treated with alisol F 24-acetate] results in increased negative regulation of cholesterol biosynthetic process] which results in decreased abundance of Cholesterol, in Serum (PMID 33035272)
- [[alisol A co-treated with alisol A 24-acetate co-treated with alisol B co-treated with alisol B 23-acetate co-treated with alisol C 23-acetate co-treated with alisol F co-treated with alisol F 24-acetate] results in increased negative regulation of cholesterol biosynthetic process] which results in decreased abundance of Cholesterol, LDL, in Serum (PMID 33035272)
